UCP0054278
Homo sapiens, Comparative Toxicogenomics Database, MeSH C540764

Effects on cell and tissue processes:
- PARK7 protein affects the reaction [UCP0054278 inhibits the reaction [Oxidopamine results in increased cell death]], in Neurons, Cell Line, Tumor (PMID 22041943)
- PARK7 protein affects the reaction [UCP0054278 inhibits the reaction [Rotenone results in increased cell death]], in Neurons, Cell Line, Tumor (PMID 22041943)
- UCP0054278 inhibits the reaction [Oxidopamine results in increased cell death], in Neurons, Cell Line, Tumor (PMID 22041943)
- UCP0054278 inhibits the reaction [Rotenone results in increased cell death], in Neurons, Cell Line, Tumor (PMID 22041943)
- PARK7 protein affects the reaction [UCP0054278 inhibits the reaction [Oxidopamine results in increased reactive oxygen species biosynthetic process]], in Neurons, Cell Line, Tumor (PMID 22041943)
- PARK7 protein affects the reaction [UCP0054278 inhibits the reaction [Rotenone results in increased reactive oxygen species biosynthetic process]], in Neurons, Cell Line, Tumor (PMID 22041943)
- UCP0054278 inhibits the reaction [Oxidopamine results in increased reactive oxygen species biosynthetic process], in Neurons, Cell Line, Tumor (PMID 22041943)
- UCP0054278 inhibits the reaction [Rotenone results in increased reactive oxygen species biosynthetic process], in Neurons, Cell Line, Tumor (PMID 22041943)
